Biomass and maintenance functions in Escherichia coli IAI1
Subsystem of iECIAI1_1343, a genome-scale metabolic model of Escherichia coli IAI1. It holds 4 reactions and 2 genes.
The model file names no subsystems; reactions are grouped by the subsystem or pathway that their identifiers have in BiGG, VMH, KEGG or MetaCyc, so a group may be only a fragment of its pathway.

reaction | equation | compartment | EC | gene rule | PMID
ATP maintenance requirement | ATP C10H12N5O13P3 + H2O -> ADP C10H12N5O10P2 + H+ + Phosphate | cytosol | 3.6.1.5, 3.6.3.34, 3.6.3.20, 3.6.3.53, 3.6.3.8, 3.6.3.32, 3.6.4.12, 3.6.3.48, 3.6.3.40, 3.6.3.9, 3.6.3.23, 3.6.3.22, 3.6.3.54, 3.6.3.1, 3.6.1.8, 3.6.3.29, 3.6.3.17, 3.6.3.50, 3.6.3.39, 3.6.3.19, 3.6.3.4, 3.6.3.35, 3.6.3.16, 3.6.4.4, 3.6.3.37, 3.6.4.8, 3.6.3.31, 3.6.3.6, 3.6.4.5, 3.6.3.52, 3.6.3.2, 3.6.3.14, 3.6.3.51, 3.6.3.25, 3.6.3.38, 3.6.3.33, 3.6.3.43, 3.6.4.10, 3.6.4.13, 3.6.3.3, 3.6.3.10, 3.6.3.24, 3.6.3.44, 3.6.3.15, 3.6.3.5, 3.6.1.3, 3.6.1.15, 3.6.4.2, 3.6.4.3, 3.6.3.42, 3.6.3.11, 3.6.3.28, 3.6.3.30, 3.6.4.1, 3.6.4.11, 3.6.3.47, 3.6.4.6, 3.6.3.36, 3.6.3.21, 3.6.3.12, 3.6.3.18, 3.6.3.26, 3.6.3.27, 3.6.3.7, 3.6.4.9, 3.6.4.7, 3.6.3.46, 3.6.3.41, 3.6.3.49 | - | -
E. coli biomass objective function (iJO1366) - WT - with 53.95 GAM estimate | 0.000223 10-Formyltetrahydrofolate [cytosol] + 0.000223 2-Demethylmenaquinol 8 [cytosol] + 2.5e-05 [2Fe-2S] iron-sulfur cluster [cytosol] + 0.000248 [4Fe-4S] iron-sulfur cluster [cytosol] + 0.000223 5-Methyltetrahydrofolate [cytosol] + 0.000279 Acetyl-CoA [cytosol] + 0.000223 Adenosylcobalamin [cytosol] + 0.499149 L-Alanine [cytosol] + 0.000223 S-Adenosyl-L-methionine [cytosol] + 0.28742 L-Arginine [cytosol] + 0.234232 L-Asparagine [cytosol] + 0.234232 L-Aspartate [cytosol] + 54.12 ATP C10H12N5O13P3 [cytosol] + 0.000116 Bis-molybdopterin guanine dinucleotide [cytosol] + 2e-06 Biotin [cytosol] + 0.004952 Calcium [cytosol] + 0.000223 Chorismate [cytosol] + 0.004952 Chloride [cytosol] + 0.002944 Cardiolipin (tetrahexadecanoyl, n-C16:0) [periplasm] + 0.00229 Cardiolipin (tetrahexadec-9-enoyl, n-C16:1) [periplasm] + 0.00118 Cardiolipin (tetraoctadec-11-enoyl, n-C18:1) [periplasm] + 0.000168 CoA [cytosol] + 2.4e-05 Co2+ [cytosol] + 0.008151 Core oligosaccharide lipid A [extracellular space] + 0.129799 CTP C9H12N3O14P3 [cytosol] + 0.000674 Copper [cytosol] + 0.088988 L-Cysteine [cytosol] + 0.024805 DATP C10H12N5O12P3 [cytosol] + 0.025612 DCTP C9H12N3O13P3 [cytosol] + 0.025612 DGTP C10H12N5O13P3 [cytosol] + 0.024805 DTTP C10H13N2O14P3 [cytosol] + 0.000223 Enterochelin [cytosol] + 0.000223 FAD [cytosol] + 0.006388 Fe2+ [cytosol] + 0.007428 Iron (Fe3+) [cytosol] + 0.255712 L-Glutamine [cytosol] + 0.255712 L-Glutamate [cytosol] + 0.595297 Glycine [cytosol] + 0.154187 Glycogen C6H10O5 [cytosol] + 0.000223 Reduced glutathione [cytosol] + 0.209121 GTP C10H12N5O14P3 [cytosol] + 48.7529 H2O [cytosol] + 0.000223 Heme O C49H56FeN4O5 [cytosol] + 0.092056 L-Histidine [cytosol] + 0.282306 L-Isoleucine [cytosol] + 0.18569 Potassium [cytosol] + 0.437778 L-Leucine [cytosol] + 3e-06 Lipoate (protein bound) [cytosol] + 0.333448 L-Lysine [cytosol] + 3.1e-05 Malonyl CoA C24H33N7O19P3S [cytosol] + 0.149336 L-Methionine [cytosol] + 0.008253 Magnesium [cytosol] + 0.000223 5,10-Methylenetetrahydrofolate [cytosol] + 0.000658 Manganese [cytosol] + 7e-06 Molybdate [cytosol] + 7e-06 Molybdopterin cytosine dinucleotide [cytosol] + 7e-06 Molybdopterin guanine dinucleotide [cytosol] + 0.000223 Menaquinol 8 [cytosol] + 0.001345 Two linked disacharide tripeptide murein units (uncrosslinked, middle of chain) [periplasm] + 0.000605 Two disacharide linked murein units, tripeptide crosslinked tetrapeptide (A2pm->D-ala) (middle of chain) [periplasm] + 0.005381 Two linked disacharide tetrapeptide murein units (uncrosslinked, middle of chain) [periplasm] + 0.005448 Two disacharide linked murein units, tetrapeptide corsslinked tetrapeptide (A2pm->D-ala) (middle of chain) [periplasm] + 0.000673 Three disacharide linked murein units (tetrapeptide crosslinked tetrapeptide (A2pm->D-ala) & tetrapeptide corsslinked tetrapeptide (A2pm->D-ala)) (middle of chain) [periplasm] + 0.001787 NAD+ [cytosol] + 4.5e-05 NADH [cytosol] + 0.000112 NADP+ [cytosol] + 0.000335 NADPH [cytosol] + 0.012379 Ammonium [cytosol] + 0.000307 Nickel [cytosol] + 0.012366 Phosphatidylethanolamine (dihexadecanoyl, n-C16:0) [cytosol] + 0.031798 Phosphatidylethanolamine (dihexadecanoyl, n-C16:0) [periplasm] + 0.009618 Phosphatidylethanolamine (dihexadec-9enoyl, n-C16:1) [cytosol] + 0.024732 Phosphatidylethanolamine (dihexadec-9enoyl, n-C16:1) [periplasm] + 0.004957 Phosphatidylethanolamine (dioctadec-11-enoyl, n-C18:1) [cytosol] + 0.012747 Phosphatidylethanolamine (dioctadec-11-enoyl, n-C18:1) [periplasm] + 0.005707 Phosphatidylglycerol (dihexadecanoyl, n-C16:0) [cytosol] + 0.004892 Phosphatidylglycerol (dihexadecanoyl, n-C16:0) [periplasm] + 0.004439 Phosphatidylglycerol (dihexadec-9-enoyl, n-C16:1) [cytosol] + 0.003805 Phosphatidylglycerol (dihexadec-9-enoyl, n-C16:1) [periplasm] + 0.002288 Phosphatidylglycerol (dioctadec-11-enoyl, n-C18:1) [cytosol] + 0.001961 Phosphatidylglycerol (dioctadec-11-enoyl, n-C18:1) [periplasm] + 0.180021 L-Phenylalanine [cytosol] + 0.000223 Protoheme C34H30FeN4O4 [cytosol] + 0.214798 L-Proline [cytosol] + 0.03327 Putrescine [cytosol] + 0.000223 Pyridoxal 5'-phosphate [cytosol] + 0.000223 Ubiquinol-8 [cytosol] + 0.000223 Riboflavin C17H20N4O6 [cytosol] + 0.209684 L-Serine [cytosol] + 0.000223 Siroheme C42H36FeN4O16 [cytosol] + 0.004126 Sulfate [cytosol] + 0.006744 Spermidine [cytosol] + 9.8e-05 Succinyl-CoA [cytosol] + 0.000223 5,6,7,8-Tetrahydrofolate [cytosol] + 0.000223 Thiamine diphosphate [cytosol] + 0.246506 L-Threonine [cytosol] + 0.055234 L-Tryptophan [cytosol] + 0.133993 L-Tyrosine [cytosol] + 5.5e-05 Undecaprenyl diphosphate [cytosol] + 0.140101 UTP C9H11N2O15P3 [cytosol] + 0.411184 L-Valine [cytosol] + 0.000324 Zinc [cytosol] -> 53.95 ADP C10H12N5O10P2 [cytosol] + 53.95 H+ [cytosol] + 53.9459 Phosphate [cytosol] + 0.749831 Diphosphate [cytosol] | several | - | - | -
E. coli biomass objective function (iJO1366) - core - with 53.95 GAM estimate | 0.000223 10-Formyltetrahydrofolate [cytosol] + 2.6e-05 [2Fe-2S] iron-sulfur cluster [cytosol] + 0.000223 2-Octaprenyl-6-hydroxyphenol [cytosol] + 0.00026 [4Fe-4S] iron-sulfur cluster [cytosol] + 0.513689 L-Alanine [cytosol] + 0.000223 S-Adenosyl-L-methionine [cytosol] + 0.295792 L-Arginine [cytosol] + 0.241055 L-Asparagine [cytosol] + 0.241055 L-Aspartate [cytosol] + 54.1248 ATP C10H12N5O13P3 [cytosol] + 0.000122 Bis-molybdopterin guanine dinucleotide [cytosol] + 2e-06 Biotin [cytosol] + 0.005205 Calcium [cytosol] + 0.005205 Chloride [cytosol] + 0.000576 CoA [cytosol] + 2.5e-05 Co2+ [cytosol] + 0.133508 CTP C9H12N3O14P3 [cytosol] + 0.000709 Copper [cytosol] + 0.09158 L-Cysteine [cytosol] + 0.026166 DATP C10H12N5O12P3 [cytosol] + 0.027017 DCTP C9H12N3O13P3 [cytosol] + 0.027017 DGTP C10H12N5O13P3 [cytosol] + 0.026166 DTTP C10H13N2O14P3 [cytosol] + 0.000223 FAD [cytosol] + 0.006715 Fe2+ [cytosol] + 0.007808 Iron (Fe3+) [cytosol] + 0.26316 L-Glutamine [cytosol] + 0.26316 L-Glutamate [cytosol] + 0.612638 Glycine [cytosol] + 0.215096 GTP C10H12N5O14P3 [cytosol] + 48.6015 H2O [cytosol] + 0.094738 L-Histidine [cytosol] + 0.290529 L-Isoleucine [cytosol] + 0.195193 Potassium [cytosol] + 0.019456 KDO(2)-lipid IV(A) [extracellular space] + 0.450531 L-Leucine [cytosol] + 0.343161 L-Lysine [cytosol] + 0.153686 L-Methionine [cytosol] + 0.008675 Magnesium [cytosol] + 0.000223 5,10-Methylenetetrahydrofolate [cytosol] + 0.000691 Manganese [cytosol] + 7e-06 Molybdate [cytosol] + 0.013894 Two disacharide linked murein units, pentapeptide crosslinked tetrapeptide (A2pm->D-ala) (middle of chain) [periplasm] + 0.001831 NAD+ [cytosol] + 0.000447 NADP+ [cytosol] + 0.013013 Ammonium [cytosol] + 0.000323 Nickel [cytosol] + 0.017868 Phosphatidylethanolamine (dihexadecanoyl, n-C16:0) [cytosol] + 0.045946 Phosphatidylethanolamine (dihexadecanoyl, n-C16:0) [periplasm] + 0.054154 Phosphatidylethanolamine (dihexadec-9enoyl, n-C16:1) [cytosol] + 0.02106 Phosphatidylethanolamine (dihexadec-9enoyl, n-C16:1) [periplasm] + 0.185265 L-Phenylalanine [cytosol] + 0.000223 Protoheme C34H30FeN4O4 [cytosol] + 0.221055 L-Proline [cytosol] + 0.000223 Pyridoxal 5'-phosphate [cytosol] + 0.000223 Riboflavin C17H20N4O6 [cytosol] + 0.215792 L-Serine [cytosol] + 0.000223 Siroheme C42H36FeN4O16 [cytosol] + 0.004338 Sulfate [cytosol] + 0.000223 5,6,7,8-Tetrahydrofolate [cytosol] + 0.000223 Thiamine diphosphate [cytosol] + 0.253687 L-Threonine [cytosol] + 0.056843 L-Tryptophan [cytosol] + 0.137896 L-Tyrosine [cytosol] + 5.5e-05 Undecaprenyl diphosphate [cytosol] + 0.144104 UTP C9H11N2O15P3 [cytosol] + 0.423162 L-Valine [cytosol] + 0.000341 Zinc [cytosol] -> 53.95 ADP C10H12N5O10P2 [cytosol] + 53.95 H+ [cytosol] + 53.9457 Phosphate [cytosol] + 0.773903 Diphosphate [cytosol] | several | - | - | -
Nucleoside-triphosphatase (ATP) | ATP C10H12N5O13P3 + H2O -> ADP C10H12N5O10P2 + H+ + Phosphate | cytosol | 3.6.1.5, 3.6.3.34, 3.6.3.20, 3.6.3.53, 3.6.3.8, 3.6.3.32, 3.6.4.12, 3.6.3.48, 3.6.3.40, 3.6.3.9, 3.6.3.23, 3.6.3.22, 3.6.3.54, 3.6.3.1, 3.6.1.8, 3.6.3.29, 3.6.3.17, 3.6.3.50, 3.6.3.39, 3.6.3.19, 3.6.3.4, 3.6.3.35, 3.6.3.16, 3.6.4.4, 3.6.3.37, 3.6.4.8, 3.6.3.31, 3.6.3.6, 3.6.4.5, 3.6.3.52, 3.6.3.2, 3.6.3.14, 3.6.3.51, 3.6.3.25, 3.6.3.38, 3.6.3.33, 3.6.3.43, 3.6.4.10, 3.6.4.13, 3.6.3.3, 3.6.3.10, 3.6.3.24, 3.6.3.44, 3.6.3.15, 3.6.3.5, 3.6.1.3, 3.6.1.15, 3.6.4.2, 3.6.4.3, 3.6.3.42, 3.6.3.11, 3.6.3.28, 3.6.3.30, 3.6.4.1, 3.6.4.11, 3.6.3.47, 3.6.4.6, 3.6.3.36, 3.6.3.21, 3.6.3.12, 3.6.3.18, 3.6.3.26, 3.6.3.27, 3.6.3.7, 3.6.4.9, 3.6.4.7, 3.6.3.46, 3.6.3.41, 3.6.3.49 | hscC or rsgA | -

Genes: hscC, rsgA